chebulagic acid Metabolism 1581167212 (PW123794)

Organism: Homo sapiens
Category: Signaling

Proteins:
5'-nucleotidase (NT5E, P21589); Ras-related C3 botulinum toxin substrate 1 (RAC1, P63000)

Compounds and other labels in the diagram:
 (2Z)-2-aminobut-2-enoate; 1,2-Diacyl-sn-glycerol;  2-(2-methylpyridin-3-yl)ethanol;  2-C-Methyl-D-erythritol-2,4-cyclodiphosphate; DNA-directed RNA polymerase omega protein; Guanosine triphosphate; Uric acid